Text mining of the figure suggests these Homo sapiens genes: EEF1A2, GYPE, MCM8, GPI, MSN

Caption: Schematic representation of the basal ganglia circuitry and changes observed in PD patients and models. Distinct loops exist for motor, limbic and associative circuitry. The basal ganglia disinhibit desired motor patterns and inhibit competing motor patterns. The circuitry includes the direct pathway from striatum to GPi/SNr, gated by D1 dopamine receptors, the indirect pathway through GPe and STN, gated by D2 dopamine receptors, and the hyperdirect pathway from cortex to STN. The striatal circuitry is modulated in addition by M4 muscarine and A2A adenosine receptors. In PD, changes occur not only in the firing rate (in particular increased rate of STN firing), but also in the firing patterns, notably the pathological beta-oscillation and increased firing in bursts. Chronic dopamine deficiency leads to the (homeostatic) changes in MSN excitability and morphology. Display of circuitry inspired by Hutchison et al., 2004 []. Blue arrows indicate GABAergic projections, and red arrows indicate glutamatergic projections. Abbreviations: p, pathway; rec., receptor; STN, subthalamic nucleus; GPe, globus pallidus pars externa; GPi, globus pallidus pars interna; SNr, substantia nigra pars reticulata; MSN, medium spiny neurons
Paper: Parkinson’s disease and translational research. Elisabeth Dinter, et al. Transl Neurodegener. 2020;9:43. PMC7708097, F4
Pathway figure: Basal ganglia circuitry and changes observed in PD patients and models
